Automatic matches of the figure's words to Homo sapiens gene names (unchecked): PDK1, PTEN, TSC1, TSC2, RHEB, DEPTOR, RPS6

Caption: Schematic representation of the mTOR signaling pathway. mTORC1 is activated by Rheb (Ras homolog enriched in brain); the two most well-known downstream targets of mTORC1 are S6K1 (S6 kinase 1) and 4EBP1 (eukaryotic translation initiation factor 4E-binding protein 1). As an upstream signal, TSC (tuberous sclerosis complex) can suppress Rheb to negatively regulate mTORC1. Furthermore, PTEN (phosphatase and tensin homolog deleted on chromosome 10) can be suppressed by PI3K (phosphoinositide 3-kinase), thus inactivating the mTOR pathway. In addition, AMPK (AMP-dependent kinase) is activated by a high AMP/ATP ratio and suppresses mTOR. The main function of mTORC1 activity is the stimulation of mRNA translation, protein synthesis, and autophagy inhibition. PIP2/PIP3, Phosphatidylinositol 4,5-bisphosphate/Phosphatidylinositol 3,4,5-triphosphate; PDK1, 3-Phosphoinositide-dependent protein kinase 1; AKT1, AKT serine/threonine kinase 1; PRAS40, 40 kDa pro-rich AKT1 substrate 1; RAPTOR, regulatory associated protein of mTOR; mLST8, mammalian lethal with SEC13 protein 8; DEPTOR, DEP domain-containing mTOR-interacting protein.
Paper: Neuroprotective Strategy in Retinal Degeneration: Suppressing ER Stress-Induced Cell Death via Inhibition of the mTOR Signal. Bin Fan, et al. Int J Mol Sci. 2017 Jan;18(1):201. PMC5297831, Figure 2
Pathway figure: The mTOR signaling pathway
